Ap3b1: innate immunity interactions
Curated in InnateDB. Organism: Mus musculus.

- Eed interacts with Ap3b1 (physical association). coimmunoprecipitation, stem cell, embryo, PMID 24457600; affinity chromatography technology, PMID 24457600